Regulator: IKBKE
Type: protein
Organism: Homo sapiens
Identifier: Q14164
Protein name: Inhibitor of nuclear factor kappa-B kinase subunit epsilon

Targets:
1. IKBKE up-regulates the activity of TBK1 by binding. PMID 24622840
2. IKBKE up-regulates ESR1 by phosphorylation at Ser167. PMID 19940156
3. IKBKE up-regulates the activity of IKBKE by phosphorylation at Thr501. PMID 24882218
4. IKBKE up-regulates the activity of IRF3 by phosphorylation at Ser386, Thr404, Ser398, Ser402, Ser385, Ser396, Ser405. PMID 18440553
5. IKBKE up-regulates IRF7 by phosphorylation at Ser471, Ser472. PMID 10893229
6. IKBKE up-regulates the activity of JUN by phosphorylation. PMID 22384232
7. IKBKE up-regulates the activity of NFATC1 by phosphorylation at Ser151. PMID 31730483
8. IKBKE up-regulates the activity of NfKb-p65/p50 (complex) by phosphorylation. PMID 15489227
9. IKBKE up-regulates the activity of PDE3B by phosphorylation. PMID 29425491
10. IKBKE up-regulates REL by phosphorylation; target in REL/RELA. PMID 16888014
11. IKBKE up-regulates REL/RELA (complex) by phosphorylation. PMID 16888014
12. IKBKE up-regulates RELA by phosphorylation at Ser536, Ser468; target in NfKb-p65/p50. PMID 15489227
13. IKBKE up-regulates STAT1 by phosphorylation at Ser727. PMID 17502367
14. IKBKE up-regulates the activity of TRAF2 by phosphorylation at Ser11. PMID 24362534
15. IKBKE up-regulates the activity of TRAF3IP2 by phosphorylation at Ser328. PMID 21822257
16. IKBKE down-regulates the activity of CYLD by phosphorylation at Ser418. PMID 19481526
17. IKBKE destabilizes FAF1 by phosphorylation at Ser556. PMID 30472208
18. IKBKE down-regulates FOXO (protein family) by phosphorylation at Ser644. PMID 23691078
19. IKBKE down-regulates FOXO3 by phosphorylation at Ser644. PMID 23691078
20. IKBKE down-regulates the activity of IRF1 by phosphorylation at Ser221, Ser219, Ser215. PMID 24396068
21. IKBKE destabilizes NFKBIA by phosphorylation at Ser36. PMID 20717897, PMID 11815618
22. IKBKE destabilizes PBXIP1 by phosphorylation at Ser147. PMID 24488098
23. IKBKE down-regulates the activity of TANK by phosphorylation at Ser406, Ser208, Ser100, Ser126, Ser257, Ser409, Ser49, Ser228, Ser178. PMID 10759890
24. IKBKE destabilizes YAP1 by phosphorylation at Ser419. PMID 28481329
25. IKBKE acts, with unknown effect, on CDK2AP1 by phosphorylation at Ser46. PMID 22427660